E3 ubiquitin ligase: HUB2 (histone mono-ubiquitination 2)
Species: Arabidopsis thaliana
Database: UbiBrowser, known E3 ligase substrates
Description: E3 family: RING

Substrates (1):
- H2B: PMID 22199232
